Citric Acid
Eremias argus, Comparative Toxicogenomics Database, MeSH D019343

Effects on cell and tissue processes:
- [cyfluthrin affects response to heat] which results in decreased abundance of Citric Acid, in Liver (PMID 32203733)
